Reaction class: C1b-C4a:*-*:C1z+O1a-C1z+O4a
KEGG reaction class RC00893 (atom-type changes at the reaction centre, the different atoms and the matched atoms)

Substrate-product pairs
  18-Hydroxycorticosterone / Aldosterone
  Streptomycin 6-phosphate / Dihydrostreptomycin 6-phosphate
  Gibberellin A19 / Gibberellin A44 diacid
  4alpha-Hydroxymethyl-4beta-methyl-5alpha-cholest-7-en-3beta-ol / 3beta-Hydroxy-4beta-methyl-5alpha-cholest-7-ene-4alpha-carbaldehyde
  19-Hydroxyandrost-4-ene-3,17-dione / 19-Oxoandrost-4-ene-3,17-dione
  19-Hydroxytestosterone / 19-Oxotestosterone
  Stemmadenine / 17-Dehydrostemmadenine
  Gibberellin A37 open lactone / Gibberellin A36
  Gibberellin A15 open lactone / Gibberellin A24
  Kaur-16-en-18-ol / Kaur-16-en-18-al
  Abietinol / Abietal
  Levopimarinol / Levopimarinal
  Neoabietinol / Neoabietal
  Palustradienol / Palustradienal
  Isopimaradienol / Isopimaradienal
  9beta-Pimara-7,15-dien-19-ol / 9beta-Pimara-7,15-dien-19-al
  30-Hydroxy-11-oxo-beta-amyrin / Glycyrrhetaldehyde
  Erythrodiol / Oleanolic aldehyde
  14alpha-Hydroxymethylsteroid / 14alpha-Formylsteroid
  3beta-Hydroxy-4beta-hydroxymethyl-4alpha-methylsteroid / 3beta-Hydroxy-4beta-formyl-4alpha-methylsteroid
  4alpha-(Hydroxymethyl)-4beta,14alpha-dimethyl-9beta,19-cyclo-5alpha-ergost-24(24(1))-en-3beta-ol / 4alpha-Formyl-4beta,14alpha-dimethyl-9beta,19-cyclo-5alpha-ergost-24(24(1))-en-3beta-ol

Reactions
  18-Hydroxycorticosterone + Reduced adrenal ferredoxin + Oxygen <=> Aldosterone + Oxidized adrenal ferredoxin + 2 H2O (R03263)
  Gibberellin A44 diacid + 2-Oxoglutarate + Oxygen <=> Gibberellin A19 + Succinate + CO2 + H2O (R03806)
  19-Hydroxyandrost-4-ene-3,17-dione + [Reduced NADPH---hemoprotein reductase] + Oxygen <=> 19-Oxoandrost-4-ene-3,17-dione + [Oxidized NADPH---hemoprotein reductase] + 2 H2O (R04759)
  19-Hydroxytestosterone + [Reduced NADPH---hemoprotein reductase] + Oxygen <=> 19-Oxotestosterone + [Oxidized NADPH---hemoprotein reductase] + 2 H2O (R04761)
  Streptomycin 6-phosphate + NADH + H+ <=> Dihydrostreptomycin 6-phosphate + NAD+ (R05515)
  4alpha-Hydroxymethyl-4beta-methyl-5alpha-cholest-7-en-3beta-ol + 2 Ferrocytochrome b5 + Oxygen + 2 H+ <=> 3beta-Hydroxy-4beta-methyl-5alpha-cholest-7-ene-4alpha-carbaldehyde + 2 Ferricytochrome b5 + 2 H2O (R05733)
  Kaur-16-en-18-ol + [Reduced NADPH---hemoprotein reductase] + Oxygen <=> Kaur-16-en-18-al + [Oxidized NADPH---hemoprotein reductase] + 2 H2O (R06292)
  Gibberellin A15 open lactone + 2-Oxoglutarate + Oxygen <=> Gibberellin A24 + Succinate + CO2 + H2O (R06323)
  Gibberellin A37 open lactone <=> Gibberellin A36 (R06325)
  Abietinol + [Reduced NADPH---hemoprotein reductase] + Oxygen <=> Abietal + [Oxidized NADPH---hemoprotein reductase] + 2 H2O (R06354)
  Levopimarinol <=> Levopimarinal (R06355)
  Neoabietinol <=> Neoabietal (R06356)
  Palustradienol <=> Palustradienal (R09109)
  Isopimaradienol <=> Isopimaradienal (R09113)
  9beta-Pimara-7,15-dien-19-ol + Oxygen + [Reduced NADPH---hemoprotein reductase] <=> 9beta-Pimara-7,15-dien-19-al + [Oxidized NADPH---hemoprotein reductase] + 2 H2O (R09863)
  30-Hydroxy-11-oxo-beta-amyrin + Oxygen + [Reduced NADPH---hemoprotein reductase] <=> Glycyrrhetaldehyde + [Oxidized NADPH---hemoprotein reductase] + 2 H2O (R10314)
  Erythrodiol + Oxygen + [Reduced NADPH---hemoprotein reductase] <=> Oleanolic aldehyde + [Oxidized NADPH---hemoprotein reductase] + 2 H2O (R10922)
  14alpha-Hydroxymethylsteroid + [Reduced NADPH---hemoprotein reductase] + Oxygen <=> 14alpha-Formylsteroid + [Oxidized NADPH---hemoprotein reductase] + 2 H2O (R12120)
  14alpha-Hydroxymethylsteroid + 2 Reduced ferredoxin + 2 H+ + Oxygen <=> 14alpha-Formylsteroid + 2 Oxidized ferredoxin + 2 H2O (R12321)
  3beta-Hydroxy-4beta-hydroxymethyl-4alpha-methylsteroid + NADH + H+ + Oxygen <=> 3beta-Hydroxy-4beta-formyl-4alpha-methylsteroid + NAD+ + 2 H2O (R12358)
  4alpha-(Hydroxymethyl)-4beta,14alpha-dimethyl-9beta,19-cyclo-5alpha-ergost-24(24(1))-en-3beta-ol + 2 Ferrocytochrome b5 + Oxygen + 2 H+ <=> 4alpha-Formyl-4beta,14alpha-dimethyl-9beta,19-cyclo-5alpha-ergost-24(24(1))-en-3beta-ol + 2 Ferricytochrome b5 + 2 H2O (R12369)
  Stemmadenine + NADP+ <=> 17-Dehydrostemmadenine + NADPH + H+ (R13349)

Pathways
  Steroid hormone biosynthesis (rn00140)
  Streptomycin biosynthesis (rn00521)
  Indole alkaloid biosynthesis (rn00901)
  Diterpenoid biosynthesis (rn00904)
  Metabolic pathways (rn01100)
  Biosynthesis of secondary metabolites (rn01110)

Orthologs
  ent-kaurene oxidase [EC:1.14.14.86] (K04122)
  gibberellin-44 dioxygenase [EC:1.14.11.12] (K05282)
  steroid 11beta-monooxygenase / corticosterone 18-monooxygenase [EC:1.14.15.4 1.14.15.5] (K07433)
  aromatase [EC:1.14.14.14] (K07434)
  cytochrome P450 monooxygenase 2 (K12918)
  abieta-7,13-dien-18-ol hydroxylase [EC:1.14.14.145] (K14040)
  ent-kaurene oxidase [EC:1.14.14.86] (K21292)
  17-dehydrostemmadenine reductase [EC:1.1.1.439] (K27790)
